Induced, dysfunction of microcirculation
Key event 1666, AOP-Wiki

Level of organisation: Organ
Upstream events: Increased, Plasma HCY level
Downstream events: Impaired,anterior-posterior axis development

Part of:
- Inhibition of Cystathionine Beta synthase leading to impaired the early development of anterior-posterior axis (AOP 301, as key event)
- SARS-CoV-2 spike protein binding to ACE2 receptors expressed on pericytes leads to endothelial cell dysfunction, microvascular injury and myocardial infarction. (AOP 426, as key event)